Relations of Homo sapiens ZNF492 in Comparative Toxicogenomics Database, through Pathway Commons

ZNF492 is affected by Gold [PMID 25523186]; Selenium [PMID 19244175]; Vitamin E [PMID 19244175]; benzo[a]pyrene [PMID 27901495]; folic acid [PMID 21867686]; methotrexate [PMID 24449571]; silicon dioxide [PMID 25895662].